Target: FARSB
Organism: Homo sapiens
Identifier: Q9NSD9
Protein name: Phenylalanine--tRNA ligase beta subunit

Regulation collected from pathway and interaction resources:
- FOXP3 (Forkhead box protein P3) regulates transcription of FARSB [HTRIdb; PMID 20554955]
- QRICH1 (Transcriptional regulator QRICH1) induces transcription of FARSB [SIGNOR; PMID 33384352]
- Binding partners, no direction known: FARSA [DIP, HINT, HuRI, IntAct; PMID 20223217, 33961781, 28514442, 32296183]

Intercellular roles and location: intracellular